SID-PEMFPeps on delaying D-Gal-induced senescence of PC12 cells through TLR4/MAPK/NFKB signaling pathways
Identification of Peptides from Edible Pleurotus eryngii Mushroom Feet and the Effect of Delaying D-Galactose-Induced Senescence of PC12 Cells Through TLR4/NF-κB/MAPK Signaling Pathways. Fen Zhao, et al. Foods. 2024 Nov;13(22). PMC11593523, F11

Mechanisms of SID-PEMFPeps on delaying D-Gal-induced senescence of PC12 cells through TLR4/MAPK/NF-κB signaling pathways. Red arrows indicate increased protein expression and green arrows indicate decreased protein expression

Text mining of the figure suggests these Homo sapiens genes: CHUK, LRPAP1, RAP1A, RABGEF1, TERF2IP, RAP1B, RELA, SYT1, GORASP1, WNK1, TLR4, MYD88, NFKB1, FOS, FOSB, JUN, JUNB, JUND, MAPK1, MAPK3, MAPK11, MAPK12, MAPK13, MAPK14, MAPK8, MAPK9, MAPK10, EPHB2, EIF2AK3
